SynGO synapse annotation of Shank3
Organism: Rattus norvegicus
Type: Gene Ontology causal activity model
Rationale: Fig. 1, in young neurons, overexpressed ProSAP1/Shank2 and ProSAP2/Shank3 increase synapse density, while knockdown by RNAi of ProSAP1/Shank2 and ProSAP2/Shank3 causes a reduction of synapse density. Literal: "When neurons were transfected at DIV 6 and examined at DIV 9 GFP-tagged ProSAP1/Shank2 and ProSAP2/Shank3 efficiently colocalize with the synaptic markers Bassoon and Homer (Figure 1A), while GFP-tagged Shank1 exhibited a limited synaptic localization (Figure 1A). An analysis of synaptic density/unit length of dendrite revealed that GFPtagged ProSAP1/Shank2 and ProSAP2/Shank3 overexpression caused a significant increase in the number of synapses, while GFP-Shank1 overexpression had little effect (Figure 1B). Consistent with a role of these PSD proteins in synapse formation, knockdown of ProSAP/Shank proteins causes a significant reduction in synapse density (Figure 1B; ...)." 23/11/2017 Pim - Shank's is a is a multidomain protein localized to the PSD that is regarded at a scaffold/structural organized of the PSD. - This paper shows that: 1] Shank2 and Shank2 influence synapse formation (Fig.1) 2] Shank2 and Shank2 bind Zn2+. The effect on synapse formation of Shank2 and Shank2 is abolished with overexpression of Zn2+ insensitive mutants (Fig.2). 3] Removal of Zn2+ from neurons caused translocation of Shank2 and Shank2 from PSD to the cytosol. This resulted an increase of the number of synapses that lacked a PSD (Fig.3). 4] Zn2+ depletion causes complete loss of Homer1 (marker protein of PSD) from a subset of synapses (Fig.4).. Experimental description: Cultured hippocampal neurons from rat were used. Literal form M&M: "Hippocampal culture from rat brain The preparation of hippocampal cultures was performed essentially as described by Goslin and Banker (1991), with some modifications as detailed in Dresbach et al (2003). Cell culture experiments of hippocampal primary neurons from rat (embryonic day 18; E18) were performed as described previously (Seidenbecher et al, 1998; Dieterich et al, 2008)." ProSAP/Shank expression constructs were from rat (communication form authors)
Gene products: Shank3

Annotated activities:
1. activity of Shank3 [RNAi, cell-based assay, confocal microscopy, electron microscopy, over expression analysis: PMID 21217644]
   part of: regulation of postsynapse organization (occurs in glutamatergic synapse (part of hippocampal formation)) [PMID 21217644]